Sulfate assimilation

Organism: multiple species (generic pathway)
Source: PANTHER Pathway P02778

Sulfur assimilation is the enzymatic conversion of sulfate to hydrogen sulfide. Sulfur in sulfate can't be utilized directly by prokaryotes and must be converted to hydrogen sulfide for sulfur utilization.
Website=www.biocyc.org/Ecoli/Pathways/
Reference: Voet and Voet (textbook) Biochemistry

Steps (the source gives no order; links and order are inferred where one step's product is used by another):

Step 1. State transition
Inputs: ATP + SO4
Outputs: APS + PPi
Catalyst: Sulfate adenylyltransferase
Leads to: step 2

Step 2. State transition
Inputs: APS + ATP
Outputs: PAPS + ADP
Catalyst: Adenylylsulfate kinase
Leads to: step 3

Step 3. State transition
Inputs: PAPS + RSH
Outputs: SO3 + RSSR
Catalyst: 3-Phospho-adenylylsulfate reductase
Leads to: step 4

Step 4. State transition
Inputs: SO3 + 3 NADPH
Outputs: 3 NADP + SH2
Catalyst: Sulfite reductase
Where:
  Sulfite reductase: family of Bacillus subtilis subsp. subtilis str. 168 cysJ; Dictyostelium discoideum redA; Escherichia coli K-12 cysJ; Saccharomyces cerevisiae S288C MET10